Reaction: Acetoacetyl-CoA + 4-Hydroxybutanoate <-> Acetoacetate + 4-Hydroxybutyryl-CoA (SABIO-RK)

Clostridium sp.: butyrate---acetoacetate CoA-transferase (EC 2.8.3.9). Source: Butyryl-CoA:Acetoacetate CoA-transferase from a Lysine-fermenting Clostridium (PMID 624727).
  - Acetoacetyl-CoA + 4-Hydroxybutanoate => 4-Hydroxybutyryl-CoA + Acetoacetate; cofactor Mg2+; rate law Ping Pong; pH 8.1, 25 °C; concentration(4-Hydroxybutanoate) 0 to 0.01 M, Km(4-Hydroxybutanoate) 0.033 M, concentration(unknown compound) 1.2e-05 to 0.00024 mg/ml, concentration(Mg2+) 0.02 M, concentration(Acetoacetyl-CoA) 5e-05 M